1-Hydroxy-6-methoxypyrene (cpd19527) in ModelSEED biochemistry

formula C17H12O2, charge 0, mass 248.0; SMILES COc1ccc2ccc3c(O)ccc4ccc1c2c43; InChIKey BVDKRJLKWHAGMW-UHFFFAOYSA-N

Synonyms: 6-Methoxy-1-pyrenol

KEGG C18261

Formed in:
- 1-Methoxypyrene-6,7-oxide <=> 1-Hydroxy-6-methoxypyrene (rxn16041)
Consumed in:
- CH3-R + 1-Hydroxy-6-methoxypyrene <=> R + 1,6-Dimethoxypyrene (rxn16042, EC 2.1.1.-)